ENG (endoglin)
Signalling relations curated in SPIKE. Organism: Homo sapiens.

- Upstream: TGFBR2 activates (+) ENG by phosphorylation [Guerrero-Esteo 2002, PMID 12015308]
- Upstream: TGFBR1 activates (+) ENG by phosphorylation [Guerrero-Esteo 2002, PMID 12015308]
- Upstream: HIF1A/ARNT regulates (effect not stated) ENG by transcription regulation [Sanchez-Elsner 2002, PMID 12228247]
- Interacts with: INHBA (IP) [PMID 16189514]; BMP7 (IP) [PMID 16189514]; TGFBR2 [PMID 9872992]; TGFBR1 [PMID 12015308]; TGFB1 (IP) [PMID 16189514]; ACVR1 (IP) [PMID 16189514]